Organisms with evidence: Campylobacter jejuni, Streptomyces coelicolor A3(2), Acidothermus cellulolyticus 11B, Thermus thermophilus HB8, Nitratiruptor sp. SB155-2, Helicobacter pylori, Halalkalibacterium halodurans C-125, Escherichia coli str. K-12 substr. MG1655
Source: MetaCyc
The source copy stores no step order; order and directions below are inferred from shared metabolites.

Reactions in order:
1. chorismate => 3-[(1-carboxyvinyl)oxy]benzoate + H2O (EC 4.2.1.151)
   enzyme: chorismate dehydratase [Campylobacter jejuni], encoded by mqnA2 (Q0P8X2)
   enzyme: chorismate dehydratase [Streptomyces coelicolor], encoded by mqnA (SCO4506)
   enzyme: chorismate dehydratase [Acidothermus cellulolyticus 11B], encoded by mqnA2 (A0LRH5)
2. S-adenosyl-L-methionine + 3-[(1-carboxyvinyl)oxy]benzoate + H2O => 6-amino-6-deoxyfutalosine + L-methionine + hydrogencarbonate + H+ (EC 2.5.1.120)
   enzyme: aminodeoxyfutalosine synthase [Thermus thermophilus], encoded by mqnE (TTHA0804); cofactors: a [4Fe-4S] iron-sulfur cluster
3. 6-amino-6-deoxyfutalosine + H2O + H+ => futalosine + ammonium (EC 3.5.4.40)
   enzyme: 6-aminodeoxyfutalosine deaminase [Nitratiruptor sp. SB155-2], encoded by mqnX (NIS_0429); activated by AMP
4. futalosine + H2O => dehypoxanthine futalosine + hypoxanthine (EC 3.2.2.26)
   enzyme: futalosine hydrolase [Thermus thermophilus], encoded by mqnB (TTHA0556)
5. S-adenosyl-L-methionine + dehypoxanthine futalosine => cyclic dehypoxanthine futalosine + L-methionine + 5'-deoxyadenosine + H+ (EC 1.21.98.1)
   enzyme: dehypoxanthinylfutalosine cyclase [Campylobacter jejuni], encoded by mqnC (Q0PB51)
   enzyme: dehypoxanthinylfutalosine cyclase [Streptomyces coelicolor], encoded by mqnC (SCO4550); cofactors: a [4Fe-4S] iron-sulfur cluster
   enzyme: dehypoxanthinylfutalosine cyclase [Helicobacter pylori], encoded by mqnC (O25370)
   enzyme: dehypoxanthinylfutalosine cyclase [Bacillus halodurans], encoded by mqnC (BH3143); cofactors: a [4Fe-4S] iron-sulfur cluster
   enzyme: dehypoxanthinylfutalosine cyclase [Acidothermus cellulolyticus 11B], encoded by mqnC (A0LRH7)
6. cyclic dehypoxanthine futalosine => 1,4-dihydroxy-6-naphthoate + dihydroxyacetone (EC 4.1.99.M7)
   enzyme: 1,4-dihydroxy-6-naphthoate synthase [Streptomyces coelicolor], encoded by mqnD (SCO4326)
   enzyme: 1,4-dihydroxy-6-naphthoate synthase [Helicobacter pylori], encoded by mqnD (O24963)
7. (2E,6E)-farnesyl diphosphate + 5 isopentenyl diphosphate => all-trans-octaprenyl diphosphate + 5 diphosphate (EC 2.5.1.90)
   enzyme: all-trans-octaprenyl-diphosphate synthase [Escherichia coli], encoded by ispB (b3187); cofactors: Mg2+; located in cytosol
   enzyme: octaprenyl diphosphate synthase, gene not recorded (protein solanesyl diphosphate synthase monomer)
8. all-trans-octaprenyl diphosphate + 1,4-dihydroxy-6-naphthoate => 6-carboxy-2-demethylmenaquinol-8 + diphosphate (EC 2.5.1.M27)
   enzyme: 1,4-dihydroxy-6-naphthoate prenyltransferase, gene not recorded
   follows step 6
9. 6-carboxy-2-demethylmenaquinol-8 + H+ => demethylmenaquinol-8 + CO2 (EC 4.1.1.M24)
   enzyme: 6-carboxy-2-demethylmenaquinol decarboxylase, gene not recorded
10. S-adenosyl-L-methionine + demethylmenaquinol-8 => menaquinol-8 + H+ + S-adenosyl-L-homocysteine (EC 2.1.1.163)
   enzyme: demethylmenaquinone methyltransferase [Escherichia coli], encoded by ubiE (b3833); located in cytosol

Genes (9): mqnA2, mqnA, mqnE, mqnX, mqnB, mqnC, mqnD, ispB, ubiE

This is the pathway superpathway of menaquinol-8 biosynthesis II

Identifier: PWY-6263
Synonyms: vitamin K2 biosynthesis II; superpathway of menaquinone-8 biosynthesis II
Pathway class: Menaquinol Biosynthesis
Sub-pathways: demethylmenaquinol-8 biosynthesis II; 1,4-dihydroxy-6-naphthoate biosynthesis I
Expected taxonomic range: Halobacteria; Bacteria
Key reactions: 6-aminodeoxyfutalosine deaminase
